Compound: 5-Guanidino-2-oxopentanoate
KEGG compound C03771
Also called: 5-Guanidino-2-oxo-pentanoate; 2-Oxo-5-guanidinopentanoate; 2-Oxo-5-guanidino-pentanoate; 2-Oxoarginine

Properties:
* Formula: C6H11N3O3
* Exact mass: 173.0800
* Mol weight: 173.17

Reactions:
* D-Arginine + H2O + Oxygen <=> 5-Guanidino-2-oxopentanoate + Ammonia + Hydrogen peroxide (R02923, EC 1.4.3.3)
* D-Arginine + 2-Oxo acid <=> 5-Guanidino-2-oxopentanoate + D-Amino acid (R02924, EC 2.6.1.21)
* 5-Guanidino-2-oxopentanoate <=> 4-Guanidinobutanal + CO2 (R03178, EC 4.1.1.75)
* 5-Amino-2-oxopentanoic acid + Urea <=> 5-Guanidino-2-oxopentanoate + H2O (R03250)
* L-Arginine + Pyruvate <=> 5-Guanidino-2-oxopentanoate + L-Alanine (R08197, EC 2.6.1.84)
* S-Adenosyl-L-methionine + 5-Guanidino-2-oxopentanoate <=> S-Adenosyl-L-homocysteine + (3R)-5-Guanidino-3-methyl-2-oxopentanoate (R09939, EC 2.1.1.243)
* Iminoarginine + H2O <=> 5-Guanidino-2-oxopentanoate + Ammonia (R11017, EC 1.4.99.6)
* D-Arginine + Acceptor + H2O <=> 5-Guanidino-2-oxopentanoate + Ammonia + Reduced acceptor (R11018, EC 1.4.99.6)
* 5-Guanidino-2-oxopentanoate + NADH + H+ + Ammonia <=> L-Arginine + NAD+ + H2O (R11031, EC 1.4.1.25)
* 5-Guanidino-2-oxopentanoate + NADPH + H+ + Ammonia <=> L-Arginine + NADP+ + H2O (R11032, EC 1.4.1.25)
* L-Arginine + H2O + Oxygen <=> 5-Guanidino-2-oxopentanoate + Ammonia + Hydrogen peroxide (R11604, EC 1.4.3.25)
* L-Arginine + 2-Oxoglutarate <=> 5-Guanidino-2-oxopentanoate + L-Glutamate (R13305, EC 2.6.1.125)

Pathways:
* Arginine and proline metabolism (map00330)
* D-Amino acid metabolism (map00470)
* Metabolic pathways (map01100)

Modules:
* D-Arginine racemization, D-arginine => L-arginine (M00947)

Cross-references:
* CAS: 3715-10-4
* PubChem: 6525
* ChEBI: 18253 28116
* PDB-CCD: JX7[PDBj] NWG[PDBj]
* J-GLOBAL: J616.728D
